Caption: Mixed-acid fermentation pathway in E. coli expressing the acetoin synthesis operon (budAB operon). End products are shown in boldface. Native enzymes are shown in green. The enzymes of the additional acetoin synthesis pathway, in which pyruvate is converted to α-acetolactate by α-ALS (BudB) and further to acetoin by α-ALD (BudA), are shown in red. α-ALS, α-acetolactate synthase; α-ALD, α-acetolactate decarboxylase; ACK, acetate kinase; ADH, acetaldehyde dehydrogenase/alcohol dehydrogenase; FHL, formate hydrogen lyase complex; FRD, fumarate reductase; FUM, fumarase; LDH, lactate dehydrogenase; MDH, malate dehydrogenase; PFL, pyruvate formate lyase; PPC, phosphoenolpyruvate carboxylase; PTA, phosphate acetyltransferase; PYK, pyruvate kinase.
Paper: Formate hydrogen lyase mediates stationary-phase deacidification and increases survival during sugar fermentation in acetoin-producing enterobacteria. Bram Vivijs, et al. Front Microbiol. 2015;6:150. PMC4340222, FIGURE 2
Pathway figure: Mixed-acid fermentation pathway in E
